Organism: Arabidopsis thaliana
Source: AraCyc PMN 17

Steps:
1. a tRNAglu + L-glutamate + ATP => an L-glutamyl-[tRNAGlu] + pyrophosphate + AMP (EC 6.1.1.17)
   no enzyme is linked to this step in the database
2. an L-glutamyl-[tRNAGlu] + NADPH + H+ => (S)-4-amino-5-oxopentanoate + NADP+ + a tRNAglu (EC 1.2.1.70)
   enzyme: glutamyl-tRNA reductase, encoded by HEMA1 (AT1G58290); evidence: PMID 10631248, 8605295, 7908550. Note: Glutamyl-tRNA reductase (GluTR) is an unusual enzyme which catalyzes the NADPH-dependent reduction of the loaded tRNA Glu-tRNAGlu to glutamate 1-semialdehyde (GSA) with the release of free tRNAGlu. The enzyme recognizes the tRNA cofactor in a nucleotide sequence-specific fashion and does not discriminate on the basis of the activated amino acid [PMID 7908550]. The Arabidopsis thaliana HEMA1 gene was heterologously expressed in the hemA E. coli strain lacking the endogenous GluTR enzyme. The Arabidopsis gene was shown to complement the mutation, thereby confirming that AtHEMA1 encodes for GluTR [PMID 7908550].
   enzyme: glutamyl-tRNA reductase, encoded by HEMA2 (AT1G09940); evidence: PMID 8605295, 7908550. Note: Glutamyl-tRNA reductase (GluTR) is an unusual enzyme which catalyzes the NADPH-dependent reduction of the loaded tRNA Glu-tRNAGlu to glutamate 1-semialdehyde (GSA) with the release of free tRNAGlu. The enzyme recognizes the tRNA cofactor in a nucleotide sequence-specific fashion and does not discriminate on the basis of the activated amino acid [PMID 7908550]. The Arabidopsis thaliana HEMA2 gene, identified through sequence similarity with the HEMA1-encoded GluTR, was heterologously expressed in the hemA E. coli strain lacking the endogenous GluTR enzyme. The Arabidopsis gene was shown to complement the mutation, thereby confirming that AtHEMA2 encodes for GluTR [PMID 8605295].
3. (S)-4-amino-5-oxopentanoate => 5-aminolevulinate (EC 5.4.3.8)
   enzyme: glutamate-1-semialdehyde aminotransferase, encoded by GSA1 (AT5G63570); evidence: PMID 7908550. Note: The Arabidopsis thaliana gene GSA1 was heterologously expressed into the mutant hemL E. coli strain lacking the endogenous glutamate 1-semialdehyde-2,1-aminomutase (GSA-AM) enzyme, and was shown to fully complement the mutation [PMID 7908550]. Expression of the gene in Arabidopsis was demonstrated to be light-induced.
   enzyme: glutamate-1-semialdehyde 2,1-aminomutase, encoded by GSA1 (AT5G63570); evidence: PMID 7908550. Note: The Arabidopsis thaliana gene GSA1 was heterologously expressed into the mutant hemL E. coli strain lacking the endogenous glutamate 1-semialdehyde-2,1-aminomutase (GSA-AM) enzyme, and was shown to fully complement the mutation [PMID 7908550]. Expression of the gene in Arabidopsis was demonstrated to be light-induced.
4. 2 5-aminolevulinate => H+ + 2 H2O + porphobilinogen (EC 4.2.1.24)
   enzyme: porphobilinogen synthase, encoded by AT1G44318
5. 4 porphobilinogen + H2O => preuroporphyrinogen + 4 ammonium (EC 2.5.1.61)
   enzyme: hydroxymethylbilane synthase, encoded by HEMC (AT5G08280); inhibited by Ag+, Na+, 2-bromoporphobilinogen (competitive), Cd2+, hydroxylamine, Hg2+; evidence: PMID 8192681, 8000000. Note: Porphobilinogen deaminase (PBG deaminase) has been purified to homogeneity from Arabidopsis thaliana extracts (16,000-fold) [PMID 8192681]. The protein was shown to be monomeric and to contain a dipyrromethane cofactor attached covalently to an invariant cysteine (Cys-242 in the E. coli orthologue, Cys-254 in the Arabidopsis protein). Arabidopsis PBG deaminase exhibits a broad pH optimum between 7.7 and 8.5. The enzyme shows remarkable thermal stability with little loss of activity after heating to 70 ºC [PMID 8192681]. A number of inhibitors (see below) have been identified. Notably, NH3 (tested in the form of NH4Cl), a product of deamination was shown to inhibit PBG deaminase activity. All the prophyrins and porphyrinogens tested also inhibited activity to some extent (5-15%), but none were highly inhibitory [PMID 8192681]. Another study isolated the gene (HEMC) encoding the enzyme [PMID 8000000]. N-terminal sequencing of the purified enzyme indicates that the purified protein is highly likely to be encoded by HEMC [PMID 8000000, 8192681]. The product of this gene was shown to be nuclear-encoded, and bound to the chloroplast [PMID 8000000].
6. preuroporphyrinogen => uroporphyrinogen-III + H2O (EC 4.2.1.75)
   enzyme: uroporphyrinogen III synthase, encoded by AT2G26540; evidence: PMID 18042043. Note: UROS (uroporphyrinogen III synthase) catalyzes the formation of uroporphyrinogen III, an important tetrapyrrole compound that feeds into chlorophyll, heme, and siroheme biosynthesis [PMID 18042043]. Although this enzymatic activity is present in many species, the primary amino acid sequence for this enzyme differs significantly across kingdoms. For example, comparable enzymes in humans and E.coli have only 20% amino acid identity. Therefore, the Arabidopsis version of this protein was cloned through functional complementation. Its specific enzymatic activity was then confirmed through in vitro assays of purified recombinant protein [PMID 18042043]. It possesses the 7 invariant residues identified in uroporphyrinogen III synthases from other kingdoms, as well as 12 out of 15 of the conserved residues. It is also predicted to have structural similarity to the human protein [PMID 18042043]. Based on in vitro assays, a recombinant form of the protein lacking the first 81 amino acids (UROSΔ81) had an apparent specific activity of 76 +/ 3.8 μmol h^-1 mg^-1 but this may have been limited by the availability of the hydroxymethylbilane substrate in the assay [PMID 18042043]. UROS has an N-terminal extension not found in other non-plant species that likely functions as an N-terminal transit peptide directing UROS entry into the chloroplast. Both in vitro import assays using pea chloroplasts and in vivo UROS:GFP localization experiments using tobacco cells indicate that UROS is targetted to this plastid [PMID 18042043]. Though gel permeation assays using a truncated form of the protein (UROSΔ81) detected a molecular mass of ~62 kD for this protein, indicative of potential dimerization, all of the other uroporphyrinogen III synthases studied to date function as monomers suggesting that the Arabidopsis UROS enzyme is also likely to function as a monomer [PMID 18042043].
7. uroporphyrinogen-III + 4 H+ => coproporphyrinogen III + 4 CO2 (EC 4.1.1.37)
   enzyme: uroporphyrinogen decarboxylase, encoded by AT3G14930
8. coproporphyrinogen III + dioxygen + 2 H+ => protoporphyrinogen IX + 2 CO2 + 2 H2O (EC 1.3.3.3)
   enzyme: coproporphyrinogen III oxidase, encoded by HEMF1 (AT1G03475); evidence: PMID 16244444, 1148187. Note: The Arabidopsis thaliana gene HEMF1 was heterologously expressed into the hemF Saccharomyces cerevisiae mutant strain lacking endogenous coproporphyrinogen III oxidase activity, and was shown to fully complement the mutation.
   enzyme: coproporphyrinogen oxidase, encoded by AT4G03205
9. protoporphyrinogen IX + 3 dioxygen => protoporphyrin IX + 3 hydrogen peroxide (EC 1.3.3.4)
   enzyme: protoporphyrinogen oxidase, encoded by AT5G14220
   enzyme: protoporphyrinogen oxidase, encoded by PPOX (AT4G01690); inhibited by acifluorfen; evidence: PMID 8982084. Note: The Arabidopsis thaliana gene PPOX was heterologously expressed into the hemG E. coli mutant strain lacking the endogenous protoporphyrinogen oxidase enzyme, and was shown to fully complement the mutation [PMID 8982084].
10. protoporphyrin IX + Fe2+ <=> protoheme + 2 H+ (EC 4.98.1.1)
   enzyme: ferrochelatase, encoded by AT2G30390; evidence: PMID 11602264, 9753778, 17416636, 12374307. Note: The cDNA encoding ferrochelatase II (FC2), one out of two ferrochelatases found in the genome of Arabidopsis thaliana has been isolated and partially characterized. FC2 catalyzes the last step of the heme biosynthesis, i.e. the insertion of ferrous iron into protoporphyrin IX to form protoheme. The molecular function could be confirmed by functional complementation of a yeast mutant lacking ferrochelatase activity [PMID 9753778]. FC2 has been demonstrated to be located in chloroplasts [PMID 11602264] more specifically in the thylakoid, the stroma and the envelope [PMID 9753778]. Ferrochelatase 2 is expressed in aerial and green tissues of the plant, but not in roots [PMID 12374307]. The difference in expression pattern and localization between the two ferrochelatases has been interpreted as a division of the corresponding function. FC2 has been shown to be correlated with the entry enzyme of the uroporphyrinogen-III I (from glutamate), i.e. glutamyl-tRNA reductase (HEMA1) and is involved under normal conditions in heme biosynthesis in photosynthetic tissues. However, under oxidative stress, FC2 together with HEMA1 is down-regulated and their function is partly adopted by the other pair of ferrochelatase and glutamyl-tRNA reductase FC1 and HEMA 2 [PMID 17416636].
   enzyme: ferrochelatase, encoded by AT5G26030; evidence: PMID 8175771, 11602264, 9753778, 12374307, 17416636. Note: The cDNA encoding ferrochelatase I (FC1), one out of two ferrochelatases found in the genome of Arabidopsis thaliana has been isolated and partially characterized. FC1 catalyzes the last step of the heme biosynthesis, i.e. the insertion of ferrous iron into protoporphyrin IX to form protoheme. The molecular function could be confirmed by functional complementation of a yeast mutant lacking ferrochelatase activity [PMID 8175771]. FC1 has been demonstrated to be located in chloroplasts [PMID 11602264] more specifically in the thylakoid and the envelope [PMID 9753778]. Ferrochelatase 1 is expressed in all tissues of the plant, especially high in roots and flowers [PMID 12374307]. The difference in expression pattern and localization between the two ferrochelatases has been interpreted as a division of the corresponding function. FC1 has been shown to be co-expressed with the entry enzyme of the uroporphyrinogen-III I (from glutamate), i.e. glutamyl-tRNA reductase (HEMA2) and is involved under normal conditions in heme biosynthesis in non-photosynthetic tissues. However, under oxidative stress, FC1 together with HEMA2 is induced in photosynthetic tissues and contributes to heme supply for defensive hemoproteins such as cytochrome P450's [PMID 17416636].
   enzyme: protoporphyrin ferrochelatase, encoded by AT4G03240

Genes (14): HEMA1, HEMA2, GSA1, hemb2, HEMC, HEMD, HEME1, LIN2, hemf2, HEMG2, PPOX, FC2, FC1, FH

This is the pathway superpathway of heme b biosynthesis from glutamate

Identifier: PWY-5918
Pathway class: Heme b Biosynthesis
Sub-pathways: heme b biosynthesis I (aerobic); uroporphyrinogen-III I (from glutamate)
Linked pathways: heme b -> protoheme + (2E,6E)-farnesyl pyrophosphate + H2O => ferroheme o + pyrophosphate; L-glutamate -> L-glutamate Biosynthesis
